EC 3.1.7.9: isotuberculosinol synthase

Class: Hydrolases (EC 3.-.-.-) > Acting on ester bonds (EC 3.1.-.-) > Diphosphoric monoester hydrolases (EC 3.1.7.-)
Reaction catalysed:
- tuberculosinyl diphosphate + H2O = (13S)-isotuberculosinol + diphosphate
